HMGN2 (Homo sapiens): relations recorded in PhosphoSitePlus

HMGN2 has its phosphorylation controlled by AURKB [PMID 10739259, 18669648, 19651622, 20068231, 20363803, 20393185 and 11 more].